A compound

Properties:
  Formula: C6H9NO6
  Exact mass: 191.0430
  Mol weight: 191.14

This compound is Isosorbide mononitrate.
KEGG compound C07714

Comment:
  Same as: D00630

Cross-references:
  CAS: 16051-77-7
  PubChem: 9916
  NIKKAJI: J22.753F
